Organism: Homo sapiens
Source: DisGeNet, disease

Members (2):
- DMPK, MBNL1

Category: MYOTONIC DYSTROPHY 1